DUMP biosynthesis in Marinomonas sp. (strain MWYL1)

Class: Pyrimidine metabolism

Sub-pathway: dUMP from dCTP (dUTP route)
Step 1 of 2: dCTP deaminase, gene dcd (Mmwyl1_1548), UniProt A6VVJ7, EC 3.5.4.13
  dCTP + H2O + H(+) = dUTP + NH4(+) [RHEA:22680]
  Evidence for the pathway: by sequence model
